Reaction: [Reduced NADPH---hemoprotein reductase] + O2 + 14alpha-Hydroxymethylsteroid = [Oxidized NADPH---hemoprotein reductase] + 14alpha-Formylsteroid + 2 H2O
Not balanced or not checked.

The same reaction in each source database:
- KEGG: 14alpha-Hydroxymethylsteroid + [Reduced NADPH---hemoprotein reductase] + Oxygen <=> 14alpha-Formylsteroid + [Oxidized NADPH---hemoprotein reductase] + 2 H2O

Names: sterol 14alpha-demethylase
EC numbers: 1.14.14.154 (sterol 14alpha-demethylase)
Source identifiers: KEGG R12120
MetaNetX MNXR163656
